Ortholog: two-component system, response regulator YesN
KEGG ortholog K07720
Symbol: yesN

Pathways:
Two-component system (map02020)

Functional classification:
KEGG Orthology (KO) > Brite Hierarchies > Protein families: signaling and cellular processes > Two-component system
Two-component system > Other families > YesM-YesN

Genes in model organisms:
Bacillus subtilis subsp. subtilis 168: yesN

Cross-references:
COG: COG4753
GO: 0000156

References:
Kobayashi K et al. Comprehensive DNA microarray analysis of Bacillus subtilis two-component regulatory systems. J Bacteriol 183:7365-70 (2001) PMID:11717295
